ferbam
Mus musculus, Comparative Toxicogenomics Database, MeSH C011251

Effects on cell and tissue processes:
- ferbam results in decreased retinoic acid receptor signaling pathway, in Embryo, Mammalian, Mesoderm, Multipotent Stem Cells (PMID 31652400)
- ferbam results in decreased smoothened signaling pathway, in 3T3 Cells (PMID 31652400)
